Relations of Homo sapiens RPL36AP49 in Comparative Toxicogenomics Database, through Pathway Commons

RPL36AP49 is affected by chloropicrin [PMID 26352163].